Organism: Salmonella gallinarum (strain 287/91 / NCTC 13346)

Sub-pathway: pyruvate and succinate semialdehyde from 4-hydroxyphenylacetate
Step 7 of 7: 4-hydroxy-2-oxo-heptane-1,7-dioate aldolase, gene hpcH (SG0995), UniProt B5R6F7, EC 4.1.2.52
  4-hydroxy-2-oxoheptanedioate = succinate semialdehyde + pyruvate [RHEA:25788]
  Cofactors: a divalent metal cation
  Function: Catalyzes the reversible retro-aldol cleavage of 4-hydroxy-2-ketoheptane-1,7-dioate (HKHD) to pyruvate and succinic semialdehyde.
  Evidence for the pathway: by sequence model

Pathway: 4-hydroxyphenylacetate degradation (aromatic compound metabolism) in Salmonella gallinarum (strain 287/91 / NCTC 13346).
